A KEGG ortholog group

Functional classification
  KEGG Orthology (KO) > Brite Hierarchies > Protein families: metabolism > Cytochrome P450
  Cytochrome P450 > Cytochrome P450, animal type > CYP4 family

This ortholog is cytochrome P450 family 4.
KEGG ortholog K15001
Symbol: CYP4
EC: 1.14.-.-

Genes in model organisms
  Drosophila melanogaster (fruit fly): Cyp4ae1, Cyp4p1, Cyp4p3, Cyp4g15, Cyp4ac3, Cyp4c3, Cyp4d20, Cyp4ac2, Cyp4p2, Cyp4e2, Cyp4e1, Cyp4ad1, Cyp4d2, Cyp4d14, Cyp4d1, Cyp4g1, Cyp4e3, Cyp4d8, Cyp4d21, Cyp4aa1, Cyp4s3

References
  Dunkov BC et al. Cytochrome P450 gene clusters in Drosophila melanogaster. Mol Gen Genet 251:290-7 (1996) PMID:8676871 [CYP4E2]
  Maibeche-Coisne M et al. A new cytochrome P450 from Drosophila melanogaster, CYP4G15, expressed in the nervous system. Biochem Biophys Res Commun 273:1132-7 (2000) PMID:10891384 [CYP4G15]
  Ranson H et al. Molecular analysis of multiple cytochrome P450 genes from the malaria vector, Anopheles gambiae. Insect Mol Biol 11:409-18 (2002) PMID:12230540
